Dimethylallyl diphosphate biosynthesis in Cannabis sativa (Hemp) (Marijuana)

Class: Isoprenoid biosynthesis

Sub-pathway: dimethylallyl diphosphate from (2E)-4-hydroxy-3-methylbutenyl diphosphate
Step 1 of 1: 4-hydroxy-3-methylbut-2-enyl diphosphate reductase, chloroplastic, gene HDR, UniProt A0A7J6F8C5, EC 1.17.7.4
  (2E)-4-hydroxy-3-methylbut-2-enyl diphosphate + 2 reduced [2Fe-2S]-[ferredoxin] + 2 H(+) => isopentenyl diphosphate + 2 oxidized [2Fe-2S]-[ferredoxin] + H2O [RHEA:24488]
  (2E)-4-hydroxy-3-methylbut-2-enyl diphosphate + 2 reduced [2Fe-2S]-[ferredoxin] + 2 H(+) => dimethylallyl diphosphate + 2 oxidized [2Fe-2S]-[ferredoxin] + H2O [RHEA:24825]
  Cofactors: [4Fe-4S] cluster
  Location: Plastid, chloroplast stroma
  Function: Enzyme of the plastid non-mevalonate pathway for isoprenoid biosynthesis that converts 1-hydroxy-2-methyl-2-(E)-butenyl 4-diphosphate into isopentenyl diphosphate (IPP) and dimethylallyl diphosphate (DMAPP). Is essential for chloroplast development.
  Evidence for the pathway: by similarity

Sub-pathway: dimethylallyl diphosphate from isopentenyl diphosphate
Step 1 of 1: Isopentenyl-diphosphate Delta-isomerase 1, chloroplastic, gene IDI, UniProt A0A7C9FSB8, EC 5.3.3.2
  isopentenyl diphosphate => dimethylallyl diphosphate [RHEA:23284]
  Cofactors: Mg(2+)
  Location: Plastid, chloroplast
  Evidence for the pathway: by similarity
